# SAM regulon

Organism: Clostridium sp. L2-50
Source: RegPrecise 3
Regulator type: RNA regulatory element
Size: 1 genes in 1 operons
Method: comparative genomics reconstruction; positions are relative to the first gene's start codon

Regulated operons:
Operon metK
  Element: GCTCTTATTCAGAAT... at -278 (score 44)
  metK (CLOL250_01292): S-adenosylmethionine synthetase (EC 2.5.1.6)

Biological process: Methionine biosynthesis
Effector: S-adenosylmethionine
Regulator family: RF00162
Regulog: SAM - Clostridiaceae
